Pathway figure: NFKB activation pathway
Paper: Proteasome inhibition and its therapeutic potential in multiple myeloma. Ajai Chari, et al. Biologics. 2010;4:273-287. PMC2990320, F7

Caption: NF-κB activation pathway. The inhibitor protein I-κB, when bound to NF-κB in the cytoplasm, renders NF-κB inactive. A variety of cellular stimuli result in the phosphorylation and ubiquitination of I-κB, thereby targeting it for proteasome mediated degradation. Bortezomib, by inhibiting the proteasome, results in increased I-κB inhibition of NF-κB, thus resulting in inhibition of tumor growth. Reproduced with permission from Adams J. Potential for proteasome inhibition in the treatment of cancer. Drug Discov Today. 2003;8(7):307–315. Copyright © 2003 Elsevier.
